MNXR167933: reaction in the MetaNetX namespace

Reaction: 1-(9Z,12Z,15Z-octadecatrienoyl)-glycerol + 1-octadecanoyl-sn-glycero-3-phosphocholine = 1-octadecanoyl-2-(9Z,12Z,15Z-octadecatrienoyl)-sn-glycero-3-phosphocholine + glycerol
Mass and charge balanced.
Compounds:
- 1-(9Z,12Z,15Z-octadecatrienoyl)-glycerol (MNXM62049; chebi:75610), C21H36O4, charge 0, SMILES CC/C=C\C/C=C\C/C=C\CCCCCCCC(=O)OCC(O)CO
- 1-octadecanoyl-sn-glycero-3-phosphocholine (MNXM734086; chebi:73858), C26H54NO7P, charge 0, SMILES CCCCCCCCCCCCCCCCCC(=O)OC[C@@H](O)COP(=O)([O-])OCC[N+](C)(C)C
- 1-octadecanoyl-2-(9Z,12Z,15Z-octadecatrienoyl)-sn-glycero-3-phosphocholine (MNXM69546; chebi:78022), C44H82NO8P, charge 0, SMILES CC/C=C\C/C=C\C/C=C\CCCCCCCC(=O)O[C@H](COC(=O)CCCCCCCCCCCCCCCCC)COP(=O)([O-])OCC[N+](C)(C)C
- glycerol (MNXM89612; chebi:17754), C3H8O3, charge 0, SMILES OCC(O)CO

The same reaction in each source database:
- Rhea 41087: 1-octadecanoyl-2-(9Z,12Z,15Z-octadecatrienoyl)-sn-glycero-3-phosphocholine + glycerol = 1-(9Z,12Z,15Z-octadecatrienoyl)-glycerol + 1-octadecanoyl-sn-glycero-3-phosphocholine
